Enzyme: Transferred to 1.20.4.1
EC 1.97.1.5
Class: Oxidoreductases > Other oxidoreductases > Sole sub-subclass for oxidoreductases that do not belong in the other subclasses

Comment
* Transferred entry: arsenate reductase (glutaredoxin). Now EC 1.20.4.1, arsenate reductase (glutaredoxin)

History
* EC 1.97.1.5 created 2000 deleted 2001
